BARA-MONOMER (cpd28701) in ModelSEED biochemistry

Formed in:
- OMPR-MONOMER + PHOSPHO-BARA-HIS <=> BARA-MONOMER + PHOSPHO-OMPR (rxn27732)
- EG11140-MONOMER + PHOSPHO-BARA-HIS <=> BARA-MONOMER + MONOMER0-1 (rxn28652)
Consumed in:
- ATP + BARA-MONOMER <=> ADP + MONOMER0-4210 (rxn27731)